Target: ODAD1
Organism: Homo sapiens
Identifier: Q96M63
Protein name: Outer dynein arm-docking complex subunit 1

Regulation collected from pathway and interaction resources:
1. Binding partners, no direction known: C1orf216 [HuRI, IntAct; PMID 25416956, 32296183]; HAUS1 [HINT, IntAct; PMID 33961781, 25416956]; HGS [HINT, HuRI, IntAct; PMID 26871637, 33961781, 25416956, 32296183]

Intercellular roles and location: intracellular, transmembrane, transmembrane predicted